Organism: Homo sapiens

Regulation collected from pathway and interaction resources:
MYC (Myc proto-oncogene protein) activates [this gene product] [SPIKE; PMID 17093053]
CTCF (Transcriptional repressor CTCF) induces transcription of [this gene product] [DoRothEA-A, ENCODE-proximal, ORegAnno, PAZAR, DoRothEA confidence A; PMID 22951020]
MYC (Myc proto-oncogene protein) regulates transcription of [this gene product] [HTRIdb; PMID 18414489]
STAT6 (Signal transducer and activator of transcription 6) regulates transcription of [this gene product] [PAZAR; PMID 21828071]
Binding partners, no direction known: MTNR1A [HINT, HPRD, SPIKE; PMID 17215244, 26514267, 17145710]

Intercellular roles and location: intracellular, transmembrane, transmembrane predicted
NetPath pathways: Fibroblast growth factor-1 (FGF1)

Target: LRRC59
Identifier: Q96AG4
Protein name: Leucine-rich repeat-containing protein 59